NPVF
Organism: Homo sapiens
Identifier: Q9HCQ7
Protein name: Pro-FMRFamide-related neuropeptide VF

Regulation collected from pathway and interaction resources:
- Binding partners, no direction known: ABL1 [DOMINO, SPIKE; PMID 17474147]; FYN [DOMINO, SPIKE; PMID 17474147]; NCK1 [DOMINO, SPIKE; PMID 17474147]

Intercellular roles and location: ecm, extracellular, ligand, secreted